methyl halide transferase
Rhea reaction RHEA:27365

Enzyme classification: EC 2.1.1.165, methyl halide transferase
Equation: bromide + S-adenosyl-L-methionine = bromomethane + S-adenosyl-L-homocysteine
Left side:
- bromide: CHEBI:15858; formula Br, charge -1; SMILES [Br-]
- S-adenosyl-L-methionine [S-adenosyl-L-methionine zwitterion]: CHEBI:59789; formula C15H23N6O5S, charge 1; SMILES C[S+](CC[C@H]([NH3+])C(=O)[O-])C[C@H]1O[C@@H](n2cnc3c(N)ncnc32)[C@H](O)[C@@H]1O
Right side:
- bromomethane: CHEBI:39275; formula CH3Br, charge 0; SMILES CBr
- S-adenosyl-L-homocysteine [S-adenosyl-L-homocysteine zwitterion]: CHEBI:57856; formula C14H20N6O5S, charge 0; SMILES Nc1ncnc2c1ncn2[C@@H]1O[C@H](CSCC[C@H]([NH3+])C(=O)[O-])[C@@H](O)[C@H]1O
Reaction SMILES (left to right): [Br-].C[S+](CC[C@H]([NH3+])C(=O)[O-])C[C@H]1O[C@@H](N2C=NC3=C2N=CN=C3N)[C@H](O)[C@@H]1O>>[H]C([H])([H])Br.NC1=NC=NC2=C1N=CN2[C@@H]1O[C@H](CSCC[C@H]([NH3+])C(=O)[O-])[C@@H](O)[C@H]1O
Status: approved, chemically balanced.
Cross-references: MetaCyc RXN-11268

Enzymes curated in Swiss-Prot (1 proteins, 1 organisms):
- Batis maritima (Maritime saltwort): BMCT, Methyl halide transferase (Q9ZSZ7; physiological direction left-to-right; experimental; PMID:10097085)

Literature: PMID:7721844, PMID:10097085, PMID:11791711, PMID:9687437, PMID:19723322
